Benzenaminium, 4,4'-(3-oxo-1,5-pentanediyl)bis(N,N-dimethyl-N-2-propenyl-), Dibromide
Homo sapiens, Comparative Toxicogenomics Database, MeSH D002093

Benzenaminium, 4,4'-(3-oxo-1,5-pentanediyl)bis(N,N-dimethyl-N-2-propenyl-), Dibromide binds to protein:
- ACHE (PMID 31176713)

Benzenaminium, 4,4'-(3-oxo-1,5-pentanediyl)bis(N,N-dimethyl-N-2-propenyl-), Dibromide results in decreased activity of protein:
- ACHE (PMID 19105816)
